HSPA14 (heat shock 70kDa protein 14)
Signalling relations curated in SPIKE. Organism: Homo sapiens.

Member of: HSP70 (family)